LMNB1 duplication
KEGG variant 4001v1, Homo sapiens
Type: Gain of function
Gene: LMNB1  lamin-B1 isoform 1

[Variations]
- duplications; OmimVar: 150340

[Networks]
- Cytoskeleton in muscle cells (nt06539)

[Diseases]
- Adult-onset autosomal dominant leukodystrophy (H01230)

[References]
- Padiath QS et al. Lamin B1 duplications cause autosomal dominant leukodystrophy. Nat Genet 38:1114-23 (2006) PMID:16951681
